Organisms with evidence: Clostridium kluyveri, Metallosphaera sedula, Clostridium acetobutylicum, Pseudomonas putida, Fructilactobacillus sanfranciscensis, Escherichia coli str. K-12 substr. MG1655, Mycoplasmoides pneumoniae M129, Paracoccus denitrificans, Roseovarius nubinhibens ISM, Chlamydomonas reinhardtii, Thermotoga maritima, Salmonella enterica subsp. enterica serovar Typhimurium str. LT2, Methanosarcina thermophila, Acetoanaerobium sticklandii, Clostridium acetobutylicum ATCC 824, Lactiplantibacillus plantarum WCFS1, Eubacterium oxidoreducens
Source: MetaCyc
The source copy stores no step order; order and directions below are inferred from shared metabolites.

Steps:
1. 3-hydroxy-5-oxohexanoyl-CoA + coenzyme A => (S)-3-hydroxybutanoyl-CoA + acetyl-CoA (EC 2.3.1.-)
   enzyme: 3-hydroxy-5-oxohexanoyl-CoA thiolase, gene not recorded
2. (S)-3-hydroxybutanoyl-CoA <=> H2O + crotonyl-CoA (EC 4.2.1.150)
   enzyme: (S)-3-hydroxybutanoyl-CoA hydro-lyase (crotonoyl-CoA-forming), gene not recorded (protein enoyl-CoA hydratase subunit)
   enzyme: crotonase [Clostridium kluyveri], encoded by crt1 (A5N5C7)
   enzyme: crotonyl-CoA hydratase [Metallosphaera sedula], encoded by Msed_0399 (A4YDS4)
   enzyme: (S)-3-hydroxybutanoyl-CoA hydratase, gene not recorded (protein enoyl-CoA hydratase)
   enzyme: 3-hydroxybutyryl-CoA dehydratase [Clostridium acetobutylicum], encoded by crt (CA_C2712); inhibited by crotonyl-CoA
   enzyme: (S)-3-hydroxybutanoyl-CoA dehydrogenase [Pseudomonas putida], encoded by ech
3. crotonyl-CoA + 2 NADH + 2 oxidized ferredoxin [iron-sulfur] cluster => butanoyl-CoA + 2 NAD+ + 2 reduced ferredoxin [iron-sulfur] cluster (EC 1.3.1.109)
   enzyme: butanoyl-CoA dehydrogenase (NAD+, ferredoxin), gene not recorded
4. butanoyl-CoA + acetate <=> butanoate + acetyl-CoA (EC 2.8.3.1, 2.8.3.8)
   enzyme: acetate CoA-transferase [Clostridium kluyveri], encoded by cat3 (A5N390)
   enzyme: acetate CoA-transferase, gene not recorded
   follows step 6
5. phosphate + acetyl-CoA <=> acetyl phosphate + coenzyme A (EC 2.3.1.8)
   enzyme: phosphotransacetylase [Lactobacillus sanfranciscensis], encoded by pta (Q9F1X6)
   enzyme: phosphotransacetylase [Clostridium acetobutylicum], encoded by pta (CA_C1742); activated by K+, ammonium; inhibited by Na+
   enzyme: phosphate acetyltransferase [Escherichia coli], encoded by pta (b2297); activated by phosphoenolpyruvate, pyruvate; inhibited by NADH (noncompetitive), pyruvate, NADPH (noncompetitive), phosphoenolpyruvate, ATP (noncompetitive), ADP (noncompetitive); located in cytosol
   enzyme: phosphotransacetylase, gene not recorded; cofactors: K+; inhibited by phosphate, Na+, sulfate, arsenate
   enzyme: phosphate acetyltransferase [Mycoplasma pneumoniae], encoded by pta (MPN_428); located in cytosol
   enzyme: phosphotransacetylase, gene not recorded
   enzyme: phosphate acetyltransferase [Paracoccus denitrificans], encoded by pta (P39197)
   enzyme: phosphate acetyltransferase, gene not recorded
   enzyme: phosphate acetyltransferase [Roseovarius nubinhibens], encoded by pta (A3SR26)
   enzyme: phosphate acetyltransferase [Escherichia coli], encoded by eutD (b2458); activated by pyruvate; located in cytosol
   enzyme: phosphate acetyltransferase [Chlamydomonas reinhardtii], encoded by PAT2 (A8IZZ9); located in chloroplast
   enzyme: phosphate acetyltransferase [Thermotoga maritima], encoded by pta (TM_1130); activated by Mg2+, ammonium chloride; inhibited by ammonium sulfate; located in cytosol
   enzyme: phosphate acetyltransferase [Salmonella enterica], encoded by pduL (STM2047)
   enzyme: phosphate acetyltransferase [Clostridium kluyveri], encoded by pta (A5N801)
   enzyme: phosphate acetyltransferase [Methanosarcina thermophila], encoded by pta; located in plasma membrane
   follows step 7, 1
6. ADP + acetyl phosphate <=> ATP + acetate (EC 2.7.2.15, 2.7.2.1)
   enzyme: acetate kinase [Salmonella enterica], encoded by eutP (STM2469), eutQ (STM2468)
   enzyme: acetate kinase, gene not recorded
   enzyme: acetate kinase [[Clostridium] sticklandii], encoded by ackA (E3PRH0)
   enzyme: acetate kinase [Escherichia coli], encoded by purT (b1849); located in cytosol
   enzyme: acetate kinase [Thermotoga maritima], encoded by ackA (TM_0274); cofactors: Mn2+; located in cytosol
   enzyme: acetate kinase [Clostridium acetobutylicum], encoded by ackA (CA_C1743); cofactors: Mn2+; inhibited by p-hydroxymercuribenzoate, Hg2+
   enzyme: acetate kinase, gene not recorded (protein Ack); cofactors: Mg2+; inhibited by phenylglyoxal, diethylpyrocarbonate
   enzyme: acetate kinase, gene not recorded; activated by Mg2+ (allosteric)
   enzyme: acetate kinase [Escherichia coli], encoded by ackA (b2296); cofactors: Mg2+; inhibited by p-chloromercuribenzoate; located in cytosol
   enzyme: acetate kinase [Chlamydomonas reinhardtii], encoded by ACK1 (A8J000); located in chloroplast
   enzyme: acetate kinase [Clostridium kluyveri], encoded by ackA (CKL_1391)
   enzyme: acetate kinase [Mycoplasma pneumoniae], encoded by ackA (MPN_533); located in cytosol
   enzyme: acetate kinase [Methanosarcina thermophila], encoded by ack
7. 3-hydroxy-5-oxohexanoyl-CoA + acetate => 3-hydroxy-5-oxohexanoate + acetyl-CoA (EC 2.8.3.8)
   enzyme: acetate CoA-transferase, gene not recorded
8. gallate + H+ <=> pyrogallol + CO2 (EC 4.1.1.59)
   enzyme: gallate decarboxylase, gene not recorded
   enzyme: gallate decarboxylase [Lactiplantibacillus plantarum WCFS1], encoded by lpdD (lp_0272) + lpdB (lp_0271) + lpdC (lp_2945)
9. 1,2,3,5-tetrahydroxybenzene + pyrogallol => 1,2,3,5-tetrahydroxybenzene + phloroglucinol (EC 1.97.1.2)
   enzyme: pyrogallol transhydroxylase, gene not recorded (protein pyrogallol transhydroxylase subunit); cofactors: bis(guanylyl molybdopterin) cofactor, hydrogen sulfide, Fe2+; inhibited by p-chloromercuribenzoate
10. H+ + phloroglucinol + NADPH <=> dihydrophloroglucinol + NADP+ (EC 1.3.1.57)
   enzyme: phloroglucinol reductase [Eubacterium oxidoreducens], encoded by P57793 (SAMN02910417_01454); inhibited by p-chloromercuribenzoate, N-ethylmaleimide, diethylpyrocarbonate, Cu2+
11. dihydrophloroglucinol + H2O => 3-hydroxy-5-oxohexanoate + H+ (EC 3.7.1.-)
   enzyme: dihydrophloroglucinol hydrolase, gene not recorded

Genes (19): crt1, Msed_0399, crt, ech, cat3, pta, eutD, PAT2, pduL, eutP, ackA, purT, ACK1, eutQ, ack, lpdD, lpdB, lpdC, P57793

The pathway described above is: gallate degradation III (anaerobic)

Identifier: P3-PWY
Pathway class: Gallate Degradation
Expected taxonomic range: Bacillota
